RAN: innate immunity interactions
Curated in InnateDB. Organism: Homo sapiens.

ADRB2 interacts with RAN (physical association). coimmunoprecipitation, epithelial cell, embryonic kidney cell line, PMID 23798571; affinity chromatography technology, PMID 23798571
EED interacts with RAN (physical association). anti bait coimmunoprecipitation, epithelial cell, prostate gland, PMID 24457600; affinity chromatography technology, PMID 24457600
ISG15 interacts with RAN (physical association). affinity chromatography technology, PMID 16009940; unspecified method, epithelial cell, cervical cancer cell line, PMID 16009940
RNF2 interacts with RAN (physical association). anti bait coimmunoprecipitation, epithelial cell, prostate gland, PMID 24457600; affinity chromatography technology, PMID 24457600
SUZ12 interacts with RAN (physical association). anti bait coimmunoprecipitation, epithelial cell, prostate gland, PMID 24457600; affinity chromatography technology, PMID 24457600
WAS interacts with RAN (physical association). coimmunoprecipitation, epithelial cell, cervical carcinoma cell, PMID 24872192